lama, lamina ancestor (Drosophila melanogaster)

Lipid-related gene in the LIPID MAPS Proteome Database (LMP009157). Gene ID 38610. UniProt Q9VRK8.

Synonyms: CG10645; Dmel\CG10645
Map Location: 64C12-64C13
Function: Putative phospholipase (By similarity). Involved in the regulation of cellular plasticity in imaginal disks. {ECO:0000250, ECO:0000269 PubMed:16077094}.
Similarity: Belongs to the phospholipase B-like family. {ECO:0000305}.
Subcellular Location: Secreted {ECO:0000305}.
Tissue Specificity: Expressed in neural and glial progenitors prior to, but not after, differentiation. Not expressed in late third instar disks, but is expressed uniformly by early third instar disks, in the imaginal ring of the proventriculus and in the salivary gland. {ECO:0000269 PubMed:16077094, ECO:0000269 PubMed:8892229}.
GO function: hydrolase activity (IEA)
GO process: dorsal appendage formation (IMP); imaginal disc development (IMP); inter-male aggressive behavior (IMP); lipid catabolic process (IEA)
GO component: extracellular region (IDA)
Domains: Phospholipase B-like